Automatic matches of the figure's words to Homo sapiens gene names (unchecked): MSI1, EFS

Caption: Model of histone modification and chromatin remodeling during various stages of the seed life cycle. (A) Epigenetic regulators act of pivotal seed development in Arabidopsis and rice. Line with a dot in tail end represent an unclear regulatory pathway. (B) Chromatin regulation of seed dormancy through mediating the expression of DOG1. Solid lines represent regulator that can modulate DOG1 expression directly. Dash lines represent those regulatory mechanisms that are still unclear. (C) The roles of histone modifiers and chromatin remodelers in regulating seed germination in response to light, temperature and abiotic stress. In the box below, the bold line with pink, gray and blue colors represent ABA, NaCl and mannitol treatment, respectively. Ellipse with dotted outline represents that the specific regulator is not clear. (D) Epigenetic factors act in seed-to-seedling transition. Illustrated histone modifiers and chromatin remodelers act in repression of ectopic expression of LAFL genes, thereby maintaining normal vegetative morphology of seedlings. The histone modifiers for histone acetylation, methylation, and ubiquitination are marked in red, blue and green, respectively. Chromatin remodelers and epigenetic associated regulators are marked in purple and orange, respectively. Downstream genes are shown in boxes with aquamarine blue.
Paper: Histone Modification and Chromatin Remodeling During the Seed Life Cycle. Xiali Ding, et al. Front Plant Sci. 2022;13:865361. PMC9083068, F1
Pathway figure: Histone Modification and Chromatin Remodeling During the Seed Life Cycle
